Plasminogen/plasmin function in extracellular matrix disassembly (Human)
GO-CAM causal activity model. Organism: Homo sapiens.
"When uPA binds to uPAR, this localizes the proteolytic activity to the cell surface and focalizes the activation of plasminogen to plasmin specifically at that site"
PLAUR activity is not a signaling receptor here but recruit PLAU to plasma. Is it membrane molecular adaptor activity?
Gene products: GDPD2, MMP2, MMP9, PLAU, PLAUR, PLG

Activities:
1. GPI anchor phospholipase C activity, enabled by GDPD2 [direct assay: PMID 28849762]
   input: PLAUR [PMID 28849762]
   occurs in: plasma membrane [PMID 28849762]
   part of: negative regulation of extracellular matrix disassembly [PMID 28849762]
   directly negatively regulates (-) step 2 (PLAUR enzyme activator activity) [mutant phenotype: PMID 28849762]
2. enzyme activator activity, enabled by PLAUR [direct assay: PMID 1689240]
   input: PLAU [PMID 1689240]
   occurs in: plasma membrane [PMID 1689240]
   part of: positive regulation of extracellular matrix disassembly [PMID 1829461]
   directly positively regulates (+) step 3 (PLAU serine-type endopeptidase activity) [direct assay: PMID 1689240]
3. serine-type endopeptidase activity, enabled by PLAU [direct assay: PMID 1829461]
   input: PLG [PMID 1829461]
   occurs in: cell surface [PMID 1829461]
   part of: positive regulation of extracellular matrix disassembly [PMID 1829461]
   directly positively regulates (+) step 4 (PLG serine-type endopeptidase activity) [direct assay: PMID 1829461]
4. serine-type endopeptidase activity, enabled by PLG [direct assay: PMID 14699093, PMID 9171346]
   input: MMP2 [PMID 9171346]; MMP9 [PMID 9171346]
   occurs in: extracellular region [PMID 14699093]
   part of: extracellular matrix disassembly [PMID 14699093]
   directly positively regulates (+) step 6 (MMP2 metalloendopeptidase activity) [direct assay: PMID 9171346]; step 5 (MMP9 metalloendopeptidase activity) [direct assay: PMID 9171346]
5. metalloendopeptidase activity, enabled by MMP9 [direct assay: PMID 16192646]
   occurs in: extracellular matrix [PMID 9171346]
   part of: collagen catabolic process (part of extracellular matrix disassembly) [PMID 9171346]
6. metalloendopeptidase activity, enabled by MMP2 [direct assay: PMID 9171346]
   occurs in: extracellular matrix [PMID 9171346]
   part of: collagen catabolic process (part of extracellular matrix disassembly) [PMID 9171346]